CoA Biosynthesis in an unnamed organism
Subsystem of Jerby2010_Liver_Metabolism (BioModels MODEL1009150002), a genome-scale metabolic model of an unnamed organism. It holds 5 reactions and 12 genes.

reaction | equation | compartment | EC | gene rule | PMID
PNTK: pantothenate kinase | ATP + (R)-Pantothenate => D-4'-Phosphopantothenate + ADP + H+ | cytoplasm | 2.7.1.33 | (79646.1) or (80025.2) or (53354.1) or (53354.3) or (80025.1) or (53354.2) or (80025.3) or (80025.4) or (55229.1) | -
PPNCL3: phosphopantothenate-cysteine ligase | D-4'-Phosphopantothenate + ATP + L-Cysteine => N-((R)-4-Phosphopantothenoyl)-L-cysteine + AMP + H+ + Diphosphate | cytoplasm | 6.3.2, 6.3.2.5 | 79717.1 | -
PPCDC: phosphopantothenoylcysteine decarboxylase | N-((R)-4-Phosphopantothenoyl)-L-cysteine + H+ => CO2 + Pantetheine 4'-phosphate | cytoplasm | 4.1.1.36 | 60490.1 | -
PTPAT: pantetheine-phosphate adenylyltransferase | ATP + H+ + Pantetheine 4'-phosphate <=> Dephospho-CoA + Diphosphate | cytoplasm | - | 80347.1 | -
DPCOAK: dephospho-CoA kinase | ATP + Dephospho-CoA => ADP + CoA + H+ | cytoplasm | 2.7.1.24 | 80347.1 | -